Caption: IDO/TDO-based HCC development and progression following persistent HCV infection. Persistent HCV infection leads to chronic inflammation, which recruits immune cells expressing IDO such as dendritic cells (DCs) and macrophages (MΦ) to the liver. This increases the levels of IDO in the liver, which along with TDO participates in the catabolism of Trp into metabolites such as Kyn, kynurenic acid and xanthurenic acid that can activate AhR signalling. Elevated levels of AhR ligands, in particular Kyn, engage with AhR on naive CD4+ T cells present in the liver. AhR signalling possibly coupled with signalling from cytokines such as transforming growth factor (TGF)-β leads to differentiation of naive CD4+ T cells to Tregs that can suppress immune responses that can prevent formation of HCC. We hypothesize that this immune suppression pathway leads to the establishment of HCC. HCC also express AhR, which following activation contributes to HCC progression. Furthermore, DC also express AhR and activation of this receptor on DC is known to increase IDO expression, which can also contribute to immune suppression using the illustrated pathway. The yellow arrows indicate up/downregulation of metabolites or a process. Furthermore, red arrows indicate catabolic enzymatic reaction of Trp, which leads to elevated AhR signalling, and the black arrows are now exclusively present to indicate the direction of the flow of the diagram.
Paper: Hepatitis C virus drives the pathogenesis of hepatocellular carcinoma: from immune evasion to carcinogenesis. Miriam Canavese, et al. Clin Transl Immunology. 2016 Oct;5(10):e101. PMC5099426, F1
Pathway figure: IDO/TDO-based HCC development and progression following persistent HCV infection
